2-HADNT C-glucoside (cpd22684) in ModelSEED biochemistry

formula C13H17N3O10, charge 0, mass 375.0; SMILES Cc1c([N+](=O)[O-])cc([N+](=O)[O-])c(C2O[C@H](CO)[C@@H](O)[C@H](O)[C@H]2O)c1NO; InChIKey LQVHMKSGVVHSHF-DDSNRORXSA-N

Synonyms: 2-hydroxylamino-4,6-dinitrotoluene-C-glucoside; 2-hydroxylamino-4,6-dinitrotoluene-C3-glucoside

MetaCyc CPD-10449

Formed in:
- 2-Hydroxylamino-4,6-dinitrotoluene + UDP-GLUCOSE => UDP + H+ + 2-HADNT C-glucoside (rxn25812)
- UDP-glucose + 2-Hydroxylamino-4,6-dinitrotoluene => UDP + H+ + 2-HADNT C-glucoside (rxn45942)